Class: enzyme

Ligands:
- CCT129957 (inhibitor, inhibition; pIC50 5.5; human; PMID 19303309)

Rank order of potency: PIP3, Rac1, Rac2, Rac3 (Human)

Target: PLCγ2
Family: Phosphoinositide-specific phospholipase C
Genes: human PLCG2; mouse Plcg2; rat Plcg2